RNA-3prime-Guanosine-3prime-P (cpd36552) in ModelSEED biochemistry

formula C10H11N5O11P2R, charge -3; SMILES *OP(=O)([O-])OC[C@H]1O[C@@H](n2cnc3c(=O)[nH]c(N)nc32)[C@H](O)[C@@H]1OP(=O)([O-])[O-]

Synonyms: an [RNA]-3'-guanosine-3'-phosphate

MetaCyc RNA-3prime-Guanosine-3prime-P

Formed in:
- H2O + RNA-3-Guanosine-23-Cyclophosphate <=> H+ + RNA-3prime-Guanosine-3prime-P (rxn40721)
- H2O + RNA-Containing-Guanosine <=> H+ + 5Prime-OH-Terminated-RNAs + RNA-3prime-Guanosine-3prime-P (rxn45204, EC 3.1.27.3)